Streptozocin
Rattus, Comparative Toxicogenomics Database, MeSH D013311

Streptozocin results in increased activity of protein:
- NFKB1 (PMID 19166939)
- NOX4 (PMID 17890855)

Streptozocin results in increased expression of mRNA:
- NOX4 (PMID 17890855)
- TGFB1 (PMID 14647892)

Streptozocin results in decreased expression of mRNA:
- NPHS1 (PMID 11508272)

Streptozocin results in decreased expression of protein:
- NPHS1 (PMID 11508272)

Interactions in context:
- [7-Ala-angiotensin (1-7) binds to and results in decreased activity of AGT protein] inhibits the reaction [Streptozocin results in increased activity of NFKB1 protein] (PMID 19166939)
- AGT protein inhibits the reaction [Streptozocin results in increased activity of NFKB1 protein] (PMID 19166939)
- AGT protein inhibits the reaction [Streptozocin results in increased activity of NOX4 protein] (PMID 17890855)
- AGT protein inhibits the reaction [Streptozocin results in increased expression of NOX4 mRNA] (PMID 17890855)
- Irbesartan inhibits the reaction [Streptozocin results in decreased expression of NPHS1 mRNA] (PMID 11508272)
- Irbesartan inhibits the reaction [Streptozocin results in decreased expression of NPHS1 protein] (PMID 11508272)
- [Perindopril co-treated with pimagedine] inhibits the reaction [Streptozocin results in decreased expression of NPHS1 protein] (PMID 14647892)
- [Perindopril co-treated with pimagedine] inhibits the reaction [Streptozocin results in increased expression of TGFB1 protein] (PMID 14647892)
